L 659989
Cavia porcellus, Comparative Toxicogenomics Database, MeSH C054893

Interactions in context:
- L 659989 binds to and results in decreased activity of PTAFR protein (PMID 7644563)
